ycnED
Bacillus subtilis 168, DBTBS 4.1

Genes
Genes Synonyms Direction Genome position Function COG ID
ycnE
- 439282..439569 COG1359S
ycnD
- 438516..439265 COG0778C

Operon evidence: Northern blotting (1.1 kb transcript)
Reference: Nguyen VD, et al. (2007), BSORF

Promoters

No Data

Terminator

Terminator sequence Absolute position Position from stop codon Free energy [kcal/mol] Downstream of
TATTCGGCCTGTCGGATTTTCCGGCAGGCCTTTCATTTACCCGGT
     >>>>>>>>>>>   <<<<<<<<<<<
438481..438505
11..35
-22.9
ycnD
